MNXR205105: reaction in the MetaNetX namespace

Reaction: (15Z)-tetracosenoyl-CoA + sn-glycerol 3-phosphate = 1-Acylglycerol-3P-15-Tetra + CoA
Mass and charge balanced.

The same reaction in each source database:
- VMH HMR_0519: nervonyl coenzyme A + Glycerol 3-phosphate => Coenzyme A + 1-Acylglycerol-3P-15-Tetra
